MNXR177767: (E)-4-hydroxy-3-methylbut-2-en-1-yl diphosphate reductase

Reaction: dimethylallyl diphosphate + NAD(P) + H2O = (2E)-4-hydroxy-3-methylbut-2-enyl diphosphate + NAD(P)H
Not balanced or not checked.
Compounds:
- dimethylallyl diphosphate (MNXM132; chebi:57623), C5H9O7P2, charge -3, SMILES CC(C)=CCOP(=O)([O-])OP(=O)([O-])[O-]
- NAD(P) (MNXM137; metacycM:NAD-P-OR-NOP), C21H25N7O14P2*, charge -1, SMILES [*]O[C@@H]1[C@H](O)[C@@H](COP(=O)([O-])OP(=O)([O-])OC[C@H]2O[C@@H]([N+]3=CC=CC(C(N)=O)=C3)[C@H](O)[C@@H]2O)O[C@H]1N1C=NC2=C(N)N=CN=C21
- H2O (WATER; mnx:WATER), H2O, charge 0, SMILES [H]O[H]
- (2E)-4-hydroxy-3-methylbut-2-enyl diphosphate (MNXM1370498; chebi:128753), C5H9O8P2, charge -3, SMILES C/C(=C\COP(=O)([O-])OP(=O)([O-])[O-])CO
- NAD(P)H (MNXM162231; metacycM:NADH-P-OR-NOP), C21H26N7O14P2*, charge -2, SMILES [*]O[C@@H]1[C@H](O)[C@@H](COP(=O)([O-])OP(=O)([O-])OC[C@H]2O[C@@H](N3C=CCC(C(N)=O)=C3)[C@H](O)[C@@H]2O)O[C@H]1N1C=NC2=C1N=CN=C2N
EC numbers: 1.17.1.2 (Transferred entry: 1.17.7.4)

The same reaction in each source database:
- ModelSEED rxn26478 ((E)-4-hydroxy-3-methylbut-2-en-1-yl diphosphate reductase; 4-hydroxy-3-methylbut-2-enyl diphosphate reductase; HMBPP reductase; IspH; LytB; LytB/IspH; RXN0-884.c; isopentenyl-diphosphate:NAD(P)+ oxidoreductase; isopentenyl-diphosphate:NADP+ oxidoreductase): H2O + DMAPP + NAD-P-OR-NOP = H+ + 1-Hydroxy-2-methyl-2-butenyl 4-diphosphate + NADH-P-OR-NOP
- ModelSEED rxn26479 ((E)-4-hydroxy-3-methylbut-2-en-1-yl diphosphate reductase; 4-hydroxy-3-methylbut-2-enyl diphosphate reductase; HMBPP reductase; IspH; LytB; LytB/IspH; RXN0-884.d; isopentenyl-diphosphate:NAD(P)+ oxidoreductase; isopentenyl-diphosphate:NADP+ oxidoreductase): H2O + DMAPP + NAD-P-OR-NOP = H+ + 1-Hydroxy-2-methyl-2-butenyl 4-diphosphate + NADH-P-OR-NOP
